Ortholog: small subunit ribosomal protein S18e
KEGG ortholog K02964
Symbol: RP-S18e, RPS18

Pathways:
Ribosome (map03010)
Coronavirus disease - COVID-19 (map05171)

Functional classification:
KEGG Orthology (KO) > Brite Hierarchies > Protein families: genetic information processing > Ribosome
Ribosome > Ribosomal proteins > Eukaryotes > Small subunit
Ribosomal proteins [br01610.html] > Ribosomal proteins in prokaryotes and eukaryotes

Genes in model organisms:
Homo sapiens (human): RPS18
Mus musculus (house mouse): Rps18
Drosophila melanogaster (fruit fly): RpS18
Caenorhabditis elegans (nematode): rps-18
Saccharomyces cerevisiae (budding yeast): RPS18A, RPS18B
Arabidopsis thaliana (thale cress): PFL, AT1G34030, RPS18C
Rattus norvegicus (rat): Rps18l1, Rps18l5, Rps18, Rps18l2, Rps18l3, Rps18l4
Danio rerio (zebrafish): rps18
Schizosaccharomyces pombe (fission yeast): rps1801, rps1802
Oryza sativa japonica (Japanese rice): 107275870, 4334407, 4342526

Cross-references:
COG: COG0099
GO: 0022627

References:
Golling G et al. Insertional mutagenesis in zebrafish rapidly identifies genes essential for early vertebrate development. Nat Genet 31:135-40 (2002) doi:10.1038/ng896
Vladimirov SN et al. Characterization of the human small-ribosomal-subunit proteins by N-terminal and internal sequencing, and mass spectrometry. Eur J Biochem 239:144-9 (1996) PMID:8706699
